MNXR114085: 3-[(3aS,4S,7aS)-7a-methyl-1,5-dioxo-octahydro-1H-inden-4-yl]propanoate:CoA ligase (AMP-forming)

Reaction: diphosphate (MNXM11) + AMP (MNXM728294) + 3-[(3aS,4S,7aS)-7a-methyl-1,5-dioxo-octahydro-1H-inden-4-yl]propanoyl-CoA (MNXM9983) = ATP (MNXM3) + 3-[(3aS,4S,7aS)-7a-methyl-1,5-dioxo-octahydro-1H-inden-4-yl]propanoate (MNXM5033) + CoA (MNXM727276)
Mass and charge balanced.
EC numbers: 6.2.1.3 (long-chain-fatty-acid--CoA ligase); 6.2.1.41 (3-[(3aS,4S,7aS)-7a-methyl-1,5-dioxo-octahydro-1H-inden-4-yl]propanoate--CoA ligase)

The same reaction in each source database:
- KEGG R10769 (3-[(3aS,4S,7aS)-7a-methyl-1,5-dioxo-octahydro-1H-inden-4-yl]propanoate:CoA ligase (AMP-forming)): ATP + 3-[(3aS,4S,7aS)-7a-Methyl-1,5-dioxo-octahydro-1H-inden-4-yl]propanoate + CoA <=> AMP + Diphosphate + 3-[(3aS,4S,7aS)-7a-Methyl-1,5-dioxo-octahydro-1H-inden-4-yl]propanoyl-CoA
- MetaCyc RXN-12746: 3-[(3aS,4S,7aS)-7a-methyl-1,5-dioxo-octahydro-1H-inden-4-yl]propanoate + ATP + coenzyme A => 3-[(3aS,4S,7aS)-7a-methyl-1,5-dioxo-octahydro-1H-inden-4-yl]propanoyl-CoA + AMP + diphosphate
- Rhea 41640: 3-[(3aS,4S,7aS)-7a-methyl-1,5-dioxo-octahydro-1H-inden-4-yl]propanoate + ATP + CoA = 3-[(3aS,4S,7aS)-7a-methyl-1,5-dioxo-octahydro-1H-inden-4-yl]propanoyl-CoA + AMP + diphosphate
- ModelSEED rxn23149 (3-[(3aS,4S,7aS)-7a-methyl-1,5-dioxo-octahydro-1H-inden-4-yl]propanoyl-CoA ligase; RXN-12746.c): ATP + CoA + 3-[(3aS,4S,7aS)-7a-Methyl-1,5-dioxo-octahydro-1H-inden-4-yl]propanoate = PPi + AMP + H+ + 3-[(3aS,4S,7aS)-7a-methyl-1,5-dioxo-octahydro-1H-inden-4-yl]propanoyl-CoA
